Regulon: PsrA regulon
Species: Ralstonia eutropha JMP134
Database: RegPrecise 3
Biological process: Fatty acid degradation
Effector: Oleate
Regulator family: TetR
Regulator locus tag: Reut_A3446
Regulog: PsrA - Ralstonia
Regulator type: Transcription factor
Regulation mode: repressor
Size: 6 genes in 2 operons
Method: comparative genomics reconstruction; positions are relative to the first gene's start codon

Regulated operons:
Operon fabH-fabD-fabG-acpP-fabF
  Site: GATCAAACGCGGGTATGATG at -198 (score 2.5)
  fabH (Reut_A2265): 3-oxoacyl-[acyl-carrier-protein] synthase, KASIII (EC 2.3.1.41)
  fabD (Reut_A2264): Malonyl CoA-acyl carrier protein transacylase (EC 2.3.1.39)
  fabG (Reut_A2263): 3-oxoacyl-[acyl-carrier protein] reductase (EC 1.1.1.100)
  acpP (Reut_A2262): Acyl carrier protein
  fabF (Reut_A2261): 3-oxoacyl-[acyl-carrier-protein] synthase, KASII (EC 2.3.1.41)
Operon psrA
  Site: ATTAGAGCAGGCATTCGAAT at -120 (score 3.6)
  psrA (Reut_A3446): Transcriptional regulator for fatty acid degradation PsrA, TetR family
